MNXR135360: reaction in the MetaNetX namespace

Reaction: AH2 (MNXM1102421) + all-trans-lycopene (MNXM1364638) = A (MNXM35) + all-trans-zeta-carotene (MNXM726184)
Not balanced or not checked.
Compounds:
- AH2 (MNXM1102421; seedM:cpd11610)
- all-trans-lycopene (MNXM1364638; chebi:15948), C40H56, charge 0, SMILES CC(C)=CCC/C(C)=C/C=C/C(C)=C/C=C/C(C)=C/C=C/C=C(C)/C=C/C=C(C)/C=C/C=C(\C)CCC=C(C)C
- A (MNXM35; chebi:13193), H4*, charge 0, SMILES [H][*]([H])([H])[H]
- all-trans-zeta-carotene (MNXM726184; chebi:28068), C40H60, charge 0, SMILES CC(C)=CCC/C(C)=C/CC/C(C)=C/C=C/C(C)=C/C=C/C=C(C)/C=C/C=C(\C)CC/C=C(\C)CCC=C(C)C

The same reaction in each source database:
- ModelSEED rxn06791: zeta-Carotene + A = Lycopene + AH2
